MNXR160876: Phospholipase A2 (16:1(9Z)/18:3(6Z,9Z,12Z)) (phosphatidylcholine)

Reaction: 1-16:1(9Z)-2-lysophosphatidylcholine (MNXM1091650) + (6Z,9Z,12Z)-octadecatrienoate (MNXM3995) = Phosphatidylcholine(16:1(9Z)/18:3(6Z,9Z,12Z)) (MNXM1093739) + H2O (WATER)
Not balanced or not checked.
Compounds:
- 1-16:1(9Z)-2-lysophosphatidylcholine (MNXM1091650; biggM:1agpc161)
- (6Z,9Z,12Z)-octadecatrienoate (MNXM3995; chebi:32391), C18H29O2, charge -1, SMILES CCCCC/C=C\C/C=C\C/C=C\CCCCC(=O)[O-]
- Phosphatidylcholine(16:1(9Z)/18:3(6Z,9Z,12Z)) (MNXM1093739; biggM:pc1619Z183n6)
- H2O (WATER; mnx:WATER), H2O, charge 0, SMILES [H]O[H]

The same reaction in each source database:
- BiGG PLA2PC_HDE_GLNA_c (Phospholipase A2 (16:1(9Z)/18:3(6Z,9Z,12Z)) (phosphatidylcholine)): H+ + Gamma-linolenic acid + 1-16:1(9Z)-2-lysophosphatidylcholine = H2O H2O + Phosphatidylcholine(16:1(9Z)/18:3(6Z,9Z,12Z))
